Wee1 (WEE 1 homolog 1 (S. pombe))
Mus musculus, PhosphoSitePlus kinase-substrate dataset

Notation: residue and position, then seven residues on each side, with modifiable residues in lower case

Substrates (1):
- Cdk1 (cyclin dependent kinase 1): Y15 EKIGEGtyGVVyKGR in Pkinase (in vivo); Y15 EKIGEGtyGVVyKGR in Pkinase (in vivo, human kinase)
